A drug

## Properties
* Formula: C29H32ClF4N7O2. C6H10O4
* Exact mass: 767.2821
* Mol weight: 768.20

## Efficacy
* Antineoplastic

## Targets
* KRAS

## Pathways of the targets
* Ras signaling pathway (hsa04014)
* PI3K-Akt signaling pathway (hsa04151)
* Pathways in cancer (hsa05200)

The drug described above: Divarasib adipate (USAN)
KEGG drug D12640

## Classification
* Target-based classification of drugs > Not elsewhere classified > Environmental information processing > G protein > KRAS

## Comment
* Chemical structure group: DG03271

## Cross-references
* CAS: 2635338-52-0
* PubChem: 497621053
